MNXR195542: 2-Octaprenylphenol hydroxylase (anaerobic)

Reaction: NADH + 3-(all-trans-octaprenyl)benzene-1,2-diol + 3 H(+) + 2 ADP + 2 phosphate = 2-all-trans-octaprenylphenol + 2 ATP + NAD(+) + 3 H2O
Mass and charge balanced.

The same reaction in each source database:
- ModelSEED rxn09045 (2-Octaprenylphenol hydroxylase (anaerobic); OPHHX3): 3 H2O + 2 ATP + NAD + 2-Octaprenylphenol = NADH + 2 ADP + 2 Phosphate + 3 H+ + 2-Octaprenyl-6-hydroxyphenol
